MNXR157437: Ferric dicitrate reductase frxr 22

Reaction: Ferredoxin oxided form 2Fe 2S + 2 citrate + Fe(2+) = Ferredoxin oxided form 2Fe 2S + Fe(III)dicitrate
Not balanced or not checked.
Compounds:
- Ferredoxin oxided form 2Fe 2S (MNXM1092968; biggM:fdxo_22)
- citrate (MNXM1107752; chebi:16947), C6H5O7, charge -3, SMILES O=C([O-])CC(O)(CC(=O)[O-])C(=O)[O-]
- Fe(2+) (MNXM1370983; chebi:29033), Fe, charge 2, SMILES [Fe+2]
- Ferredoxin oxided form 2Fe 2S (MNXM1092969; biggM:fdxr_22)
- Fe(III)dicitrate (MNXM1107801; biggM:fe3dcit), C12H22FeO14, charge 0, SMILES OC1CC2(O)CC(O)O[Fe]34(O1)(OC(O)CC(O)(CC(O)O3)C(O)O4)OC2O

The same reaction in each source database:
- BiGG FE3DCITR2 (Ferric dicitrate reductase frxr 22): 2 Citrate + Fe2+ mitochondria + Ferredoxin  oxided form 2Fe 2S = Fe(III)dicitrate + Ferredoxin  oxided form 2Fe 2S
